type IV lipoteichoic acid biosynthesis (S. pneumoniae) (MetaCyc pathway; reactions matched in BKMS-react)

1. D-ribitol 5-phosphate + NADP+ = D-ribulose 5-phosphate + NADPH + H+
   enzyme: ribitol-5-phosphate 2-dehydrogenase (EC 1.1.1.137); ribitol-5-phosphate 2-dehydrogenase (NADP+) (EC 1.1.1.405)
   note: NAD+ (see R01524); natural substrates
   ids: KEGG R01525; MetaCyc RIBITOL-5-PHOSPHATE-2-DEHYDROGENASE-RXN,RXN-18411; SABIO-RK 1694; BRENDA BR29203
2. CTP + D-ribitol 5-phosphate = diphosphate + CDP-ribitol
   enzyme: D-ribitol-5-phosphate cytidylyltransferase (EC 2.7.7.40) [Homo sapiens CRPPA; Mus musculus Crppa]
   note: natural substrates
   ids: KEGG R02921; MetaCyc 2.7.7.40-RXN; SABIO-RK 2780; BRENDA BR48082
3. UDP-glucose + 1,2-diacyl-sn-glycerol = UDP + 3-D-glucosyl-1,2-diacyl-sn-glycerol
   enzyme: diglucosyl diacylglycerol synthase (1,6-linking) (EC 2.4.1.315) [Bacillus subtilis subsp. subtilis str. 168 ugtP]; monoglucosyldiacylglycerol synthase (EC 2.4.1.336); 1,2-diacylglycerol 3-alpha-glucosyltransferase (EC 2.4.1.337)
   note: natural substrates, generic
   ids: KEGG R02689; MetaCyc 2.4.1.157-RXN,RXN-16648; BRENDA BR47650,BR51523
4. CTP + phosphocholine = diphosphate + CDP-choline
   enzyme: choline-phosphate cytidylyltransferase (EC 2.7.7.15) [Homo sapiens PCYT1A, PCYT1B; Mus musculus Pcyt1a, Pcyt1b; Saccharomyces cerevisiae S288C PCT1; Arabidopsis thaliana CCT1, CCT2]; N-methylphosphoethanolamine cytidylyltransferase (EC 2.7.7.57)
   note: natural substrates
   ids: KEGG R01890; MetaCyc 2.7.7.15-RXN; SABIO-RK 1949; BRENDA BR47864
5. ATP + D-alanine + holo-[D-alanyl-carrier protein] = AMP + diphosphate + D-alanyl-[D-alanyl-carrier protein]
   enzyme: D-alanine-[D-alanyl-carrier protein] ligase (EC 6.2.1.54) [Bacillus subtilis subsp. subtilis str. 168 dltA]
   note: natural substrates, protein
   ids: MetaCyc RXN-18014; BRENDA BR52380
6. D-alanyl-[D-alanyl carrier protein] + phosphatidylglycerol = 2-O-D-alanyl-1-O-phosphatidylglycerol + holo [D-alanyl carrier protein]
   enzyme:  (EC 2.3.2.M5)
   note: natural substrates, generic, protein
   ids: MetaCyc RXN-18013
7. UDP-alpha-D-glucose + 2-acetamido-4-amino-2,4,6-trideoxy-alpha-D-galactosyl-diphospho-ditrans,octacis-undecaprenol = Glc-AATGal-PP-undecaprenol + UDP + H+
   enzyme:  (EC 2.4.1)
   note: natural substrates
   ids: MetaCyc RXN-18042
8. UDP-N-acetyl-alpha-D-galactosamine + (Rib-ol)-P-Glc-AATGal-PP-undecaprenol = GalNAc-(Rib-ol)-P-Glc-AATGal-PP-undecaprenol + UDP + H+
   enzyme:  (EC 2.4.1)
   note: natural substrates
   ids: MetaCyc RXN-18044
9. UDP-N-acetyl-alpha-D-galactosamine + GalNAc-(Rib-ol)-P-Glc-AATGal-PP-undecaprenol = GalNAc-GalNAc-(Rib-ol)-P-Glc-AATGal-PP-undecaprenol + UDP + H+
   enzyme:  (EC 2.4.1)
   note: natural substrates
   ids: MetaCyc RXN-18045
10. UDP-N-acetyl-alpha-D-galactosamine + [(Chol-P-GalNAc)-(Chol-P-GalNAc)-(Rib-ol)-P-Glc-AATGal]n-PP-undecaprenol = [(Chol-P-GalNAc)-(Chol-P-GalNAc)-(GalNAc-Rib-ol)-P-Glc-AATGal]n-PP-undecaprenol + UDP + H+
   enzyme:  (EC 2.4.1)
   note: natural substrates, polymer
   ids: MetaCyc RXN-18053
11. [(Chol-P-GalNAc)-(Chol-P-GalNAc)-(D-Ala-Rib-ol)-P-Glc-AATGal]n-PP-undecaprenol + 1,2-diacyl-3-O-(alpha-D-glucopyranosyl)-sn-glycerol = type IV lipoteichoate + di-trans,octa-cis-undecaprenyl diphosphate + H+
   enzyme:  (EC 2.7.8.M1)
   note: natural substrates, generic, polymer
   ids: MetaCyc RXN-18049
12. Glc-AATGal-PP-undecaprenol + CDP-ribitol = (Rib-ol)-P-Glc-AATGal-PP-undecaprenol + CMP + H+
   enzyme:  (EC 2.7.8)
   note: natural substrates
   ids: MetaCyc RXN-18043
13. CDP-choline + GalNAc-GalNAc-(Rib-ol)-P-Glc-AATGal-PP-undecaprenol = (Chol-P-GalNAc)-GalNAc-(Rib-ol)-P-Glc-AATGal-PP-undecaprenol + CMP + H+
   enzyme:  (EC 2.7.8)
   note: natural substrates
   ids: MetaCyc RXN-18046
14. CDP-choline + (Chol-P-GalNAc)-GalNAc-(Rib-ol)-P-Glc-AATGal-PP-undecaprenol = (Chol-P-GalNAc)-(Chol-P-GalNAc)-(Rib-ol)-P-Glc-AATGal-PP-undecaprenol + CMP + H+
   enzyme:  (EC 2.7.8)
   note: natural substrates
   ids: MetaCyc RXN-18047
15. 2-O-D-alanyl-1-O-phosphatidylglycerol + [(Chol-P-GalNAc)-(Chol-P-GalNAc)-(GalNAc-Rib-ol)-P-Glc-AATGal]n-PP-undecaprenol = phosphatidylglycerol + [(Chol-P-GalNAc)-(Chol-P-GalNAc)-(D-Ala-Rib-ol)-P-Glc-AATGal]n-PP-undecaprenol
   enzyme:  (EC 2.3.1.M32)
   note: natural substrates, generic, polymer
   ids: MetaCyc RXN-18050
16. [(Chol-P-GalNAc)-(Chol-P-GalNAc)-(GalNAc-Rib-ol)-P-Glc-AATGal]n-PP-undecaprenol = [(Chol-P-GalNAc)-(Chol-P-GalNAc)-(GalNAc-Rib-ol)-P-Glc-AATGal]n-PP-undecaprenol
   enzyme: no enzyme assigned
   note: natural substrates, polymer
   ids: MetaCyc TRANS-RXN-318
17. (Chol-P-GalNAc)-(Chol-P-GalNAc)-(Rib-ol)-P-Glc-AATGal-PP-undecaprenol = [(Chol-P-GalNAc)-(Chol-P-GalNAc)-(Rib-ol)-P-Glc-AATGal]n-PP-undecaprenol + di-trans,octa-cis-undecaprenyl diphosphate + H+
   enzyme:  (EC 2.7.8)
   note: natural substrates, polymer
   ids: MetaCyc RXN-18048
18. ATP + choline = ADP + phosphocholine
   enzyme: choline kinase (EC 2.7.1.32) [Homo sapiens CHKA, CHKB; Mus musculus Chka, Chkb; Saccharomyces cerevisiae S288C CKI1; Arabidopsis thaliana CK1, At1g74320, At4g09760]; ethanolamine kinase (EC 2.7.1.82) [Homo sapiens CHKA, CHKB, ETNK1, ETNK2; Mus musculus Chka, Chkb, Etnk1, Etnk2; Saccharomyces cerevisiae S288C EKI1; Arabidopsis thaliana EMB1187]
   note: natural substrates
   ids: KEGG R01021; MetaCyc CHOLINE-KINASE-RXN; SABIO-RK 1310; BRENDA BR47772
19. choline = choline
   enzyme: no enzyme assigned
   note: natural substrates
   ids: MetaCyc TRANS-RXN-319
Gene names in square brackets are Swiss-Prot proteins with that EC number.